Genetic polymorphisms in target-genes at and surrounding resistant linked mutations

Organism: Plasmodium falciparum 3D7
Source: Malaria Parasite Metabolic Pathways (MPMP)

Roles in the map and the genes that fill them:
- PF3D7_0109800: phenylalanyl-tRNA synthetase alpha subunit
- PF3D7_0509800: phosphatidylinositol 4-kinase beta
- PF3D7_0603300: dihydroorotate dehydrogenase
- PF3D7_0321900: cyclic amine resistance locus protein
- PF3D7_1211900: non-SERCA-type Ca2+ -transporting P-ATPase, ATP4
- PF3D7_1213800: prolyl-tRNA synthetase proline--tRNA ligase
- PF3D7_1320600: ras-related protein Rab-11A
- PF3D7_1451100: elongation factor 2
- PF3D7_1036800: acetyl-CoA transporter, putative, ACT
- PF3D7_1113300: UDP-galactose transporter, putative, UGT
- mal_mito_3: apocytochrome b (cyb)

Category: Drug > Resistance
